# arnD, undecaprenyl phosphate-alpha-L-ara4FN deformylase (Escherichia coli K-12)

Lipid-related gene in the LIPID MAPS Proteome Database (LMP007595). Gene ID 945334. UniProt P76472.

Synonyms: ECK2249; JW2250; pbgP4; pmrJ; yfbH
Summary: An arnD mutant strain accumulates formylated C55-P-LAra4N and blocks C55-P-LAra4N production, supporting the deformaylase functional assignment (S.D. [More information is available at EcoGene: EG14092]. ArnD is predicted to act as a deformylase that removes the formyl group from undecaprenyl phosphate-L-Ara4FN . [More information is available at EcoCyc: G7169].
Catalytic Activity: 4-deoxy-4-formamido-beta-L-arabinose di- trans,poly-cis-undecaprenyl phosphate + H(2)O = 4-amino-4-deoxy- alpha-L-arabinose di-trans,poly-cis-undecaprenyl phosphate + formate. {ECO:0000255 HAMAP-Rule:MF_01870, ECO:0000269 PubMed:15695810}.
Function: Catalyzes the deformylation of 4-deoxy-4-formamido-L- arabinose-phosphoundecaprenol to 4-amino-4-deoxy-L-arabinose- phosphoundecaprenol. The modified arabinose is attached to lipid A and is required for resistance to polymyxin and cationic antimicrobial peptides (Probable). {ECO:0000305 PubMed:15695810}.
Induction: Induced by BasR. {ECO:0000250}.
Pathway: Bacterial outer membrane biogenesis; lipopolysaccharide biosynthesis. {ECO:0000255 HAMAP-Rule:MF_01870, ECO:0000269 PubMed:17928292}.
Pathway: Glycolipid biosynthesis; 4-amino-4-deoxy-alpha-L- arabinose undecaprenyl phosphate biosynthesis; 4-amino-4-deoxy- alpha-L-arabinose undecaprenyl phosphate from UDP-4-deoxy-4- formamido-beta-L-arabinose and undecaprenyl phosphate: step 2/2. {ECO:0000255 HAMAP-Rule:MF_01870, ECO:0000269 PubMed:17928292}.
Similarity: Belongs to the polysaccharide deacetylase family. ArnD deformylase subfamily. {ECO:0000255 HAMAP-Rule:MF_01870}.
Similarity: Contains 1 NodB homology domain. {ECO:0000255 HAMAP- Rule:MF_01870}.
GO function: hydrolase activity, acting on carbon-nitrogen (but not peptide) bonds, in linear amides (IEA)
GO process: 4-amino-4-deoxy-alpha-L-arabinopyranosyl undecaprenyl phosphate biosynthetic process (IEA); lipid A biosynthetic process (IEA); lipopolysaccharide biosynthetic process (IEA); response to antibiotic (IEA); response to iron(III) ion (IGI)
Domains: ArnD; Glyco_hydro/deAcase_b/a-brl; Polysac_deacetylase